MNXR176446: RXN-12552.c

Reaction: a metarhodopsin II = hn + a rhodopsin
Not balanced or not checked.
Compounds:
- a metarhodopsin II (MNXM12240; metacycM:Metarhodopsins-II), C26H38N2O2*2, charge 0, SMILES [*]N[C@@H](CCCC/N=C/C=C(C)/C=C/C=C(C)/C=C/C1=C(C)CCCC1(C)C)C(=O)O[*]
- hn (MNXM162292; keggC:C00205)
- a rhodopsin (MNXM734353; metacycM:Rhodopsins), C26H38N2O2*2, charge 0, SMILES [*]N[C@@H](CCCC/N=C/C=C(C)/C=C\C=C(C)\C=C\C1=C(C)CCCC1(C)C)C(=O)O[*]

The same reaction in each source database:
- ModelSEED rxn22994 (RXN-12552.c): hn + Rhodopsins = Metarhodopsins-II
